OptFlux repository model iJK849: Possibly beta-oxidation of polyunsaturated fatty acids
Organism: an organism that the file does not name
1 reaction.

- palm + CoA + ATP C10H12N5O13P3 <=> palmcoa + AMP C10H12N5O7P + Diphosphate in the compartment p. PALMCOA, no gene assigned.